Oxidation by cytochrome P450
Bos taurus pathway, WikiPathways WP1077
This pathway was inferred from Homo sapiens pathway WP43 with a 95.0% conversion rate.
Classified as: hepatocyte; xenobiotics biodegradation pathway; phase I biotransformation pathway via cytochrome P450

Oxidation of a substrate by Cytochrome P450. Adapted from Niesink et al., Chapter 3, p. 47-48.

How the pathway is wired:
- (CYB5B, Fe³⁺, CYB5A) + NADH leads to (CYB5B, Fe²⁺, CYB5A) + NAD+ (with (CYB5R1, CYB5R4, CYB5R2, CYB5R3))
- (CYP, Fe³⁺, Substrate) + NADPH leads to (CYP, Fe²⁺, Substrate) + NADP+ (with POR)
- (CYP, Fe²⁺, Substrate) leads to (CYP, O₂, Substrate, Fe²⁺) (also taking part, side not shown in the drawing: O₂)
- (CYP, O₂, Substrate, Fe²⁺) leads to (activated O₂, CYP, Substrate, Fe²⁺) + CYB5A (with (CYB5B, Fe²⁺, CYB5A))
- (activated O₂, CYP, Substrate, Fe²⁺) leads to (Fe³⁺, CYP) + H₂O + Substrate-OH
- (Fe³⁺, CYP) leads to (CYP, Fe³⁺, Substrate) (also taking part, side not shown in the drawing: Substrate)

Also drawn, without a connecting line: Cytochrome P450 genes (CYP26A1, CYP4F11 (CYP4F47), CYP2C8, CYP2B6, CYP4F22, CYP4Z1, CYP4F3 (LOC534967), CYP1B1, CYP2C18, CYP4A22 (CYP4A11), CYP11B1 (LOC787628), CYP27B1, CYP2A6 (CYP2A13), CYP4F3 (CYP4F47), CYP26C1, CYP51A1, CYP4A11, CYP2A7 (CYP2A13), CYP7B1, CYP19A1, CYP21A2, CYP3A43, CYP26B1, CYP7A1, CYP3A4, CYP2W1, CYP8B1, CYP2S1, CYP39A1, CYP2R1, CYP46A1, CYP4B1, CYP1A2, CYP4V2, CYP2U1, CYP2J2, CYP2G1P, CYP4X1, CYP2E1, CYP11A1, CYP20A1, CYP17A1, CYP4F2 (CYP4F47), CYP3A5, CYP27A1, CYP2A13, CYP2F1, CYP2C19, CYP27C1, CYP11B2 (LOC787628), CYP24A1, CYP2C9, CYP4F12 (CYP4F47), CYP1A1, MGC127055 (CYP2D43), CYP3A7)

Members (55): CYP26A1, CYP4F47, CYB5B, CYP, CYP2C8, CYP2B6, CYB5R1, CYP4F22, CYB5A, LOC534967, CYP1B1, CYP2C18, CYB5R4, CYP4A11, CYB5R2, LOC787628, CYP27B1, CYP2A13, CYP26C1, CYP51A1, CYP7B1, CYP19A1, CYP21A2, CYP3A43, CYP26B1, CYP7A1, CYP3A4, CYP2W1, CYP8B1, CYP2S1, CYP39A1, CYP2R1, CYP46A1, CYP4B1, CYP1A2, CYP4V2, CYP2U1, CYP2J2, CYP4X1, CYP2E1, CYP11A1, CYP20A1, POR, CYP17A1, CYP3A5, CYP27A1, CYP2F1, CYP2C19, CYP27C1, CYB5R3, CYP24A1, CYP2C9, CYP1A1, CYP2D43, CYP3A7

Compounds: NADPH (CHEBI:16474), O₂ (HMDB0001377), Fe³⁺ (CHEBI:29034), H₂O (HMDB0002111), activated O₂, Substrate (Wikidata Q12119506), Substrate-OH (Wikidata Q542929), NADP+ (CHEBI:18009), Fe²⁺ (CHEBI:29033), NADH (CHEBI:16908), NAD+ (CHEBI:15846)

References:
- Niesink, R.J.M et al. (1996) Toxicology; Principles and Applications . ISBN 978-0-8493-9232-0